bromebric acid
Homo sapiens, Comparative Toxicogenomics Database, MeSH C100245

Effects on cell and tissue processes:
- bromebric acid metabolite affects ATP biosynthetic process, in HCT116 Cells (PMID 35435491)
